Reaction catalysed:
- a primary amine + 3'-phosphoadenylyl sulfate = a sulfamate + adenosine 3',5'-bisphosphate + 2 H(+)
Rhea reactions: a primary amine + 3'-phosphoadenylyl sulfate = a sulfamate + adenosine 3',5'-bisphosphate + 2 H(+) (RHEA:24136)

Swiss-Prot proteins (2 in 2 organisms):
- Mus musculus (Mouse): Sult3a1 (O35403)
- Oryctolagus cuniculus (Rabbit): SULT3A1 (O46640)

This is EC 2.8.2.3, amine sulfotransferase.
Other names: amine N-sulfotransferase; arylamine sulfotransferase
Class: Transferases (EC 2.-.-.-) > Transferring sulfur-containing groups (EC 2.8.-.-) > Sulfotransferases (EC 2.8.2.-)
Comments:
- A large number of primary and secondary amines can act as acceptors, including aniline, 2-naphthylamine, cyclohexylamine and octylamine.
